Pathway figure: Schematic diagram showing the similarities and differences of the downstream signaling pathways of cTRHR1 and cTRHR3 when activated by thyrotropin-releasing hormone (TRH)
Paper: Characterization of a novel thyrotropin-releasing hormone receptor, TRHR3, in chickens. Xiaoxiao Li, et al. Poult Sci. 2020 Mar;99(3):1643-1654. PMC7587745, F6

Caption: Schematic diagram showing the similarities and differences of the downstream signaling pathways of cTRHR1 and cTRHR3 when activated by thyrotropin-releasing hormone (TRH). Both receptors can couple to Gq protein, and their activation stimulates intracellular calcium mobilization and MAPK/ERK signaling pathway. Unlike cTRHR3, cTRHR1 can also couple to Gs protein and stimulate adenylate cyclase/cAMP/PKA signaling pathway.
